# Hyaluronidase PH-20 (gene SPAM1, UniProt P38567, HMDBP09373); also called SubName: Sperm adhesion molecule 1 (PH-20 hyaluronidase, zona pellucida binding), isoform CRA_c, Hyal-PH20, Hyaluronoglucosaminidase PH-20, Sperm adhesion molecule 1, Sperm surface protein PH-20

Organism: Homo sapiens
Type: enzyme
EC: 3.2.1.35
Location: Cytoplasmic
General function: Involved in catalytic activity
Specific function: Involved in sperm-egg adhesion. Upon fertilization sperm must first penetrate a layer of cumulus cells that surrounds the egg before reaching the zona pellucida. The cumulus cells are embedded in a matrix containing hyaluronic acid which is formed prior to ovulation. This protein aids in penetrating the layer of cumulus cells by digesting hyaluronic acid.
Domains: Glyco_hydro_56 (PF01630)

## Reactions
reaction R07824 (experimental data)
reaction R07825 (experimental data)

## Pathways
Glycosaminoglycan degradation (map00531)

## Associated metabolites
N-Acetylgalactosamine; N-Acetylgalactosamine 4-sulphate; Water

## Gene Ontology
Biological process: binding of sperm to zona pellucida; carbohydrate metabolic process; fusion of sperm to egg plasma membrane; cell adhesion
Cellular component: anchored to membrane; plasma membrane
Function: catalytic activity; hydrolase activity; hydrolase activity, acting on glycosyl bonds; hydrolase activity, hydrolyzing o-glycosyl compounds; hexosaminidase activity; hyalurononglucosaminidase activity
Molecular function: hyalurononglucosaminidase activity
Process: cellular process; carbohydrate metabolic process; primary metabolic process; fusion of sperm to egg plasma membrane; cellular process involved in reproduction in multicellular organism; metabolic process; cellular process involved in reproduction

## References
PMID 15489334, PMID 12690205, PMID 11181995